Organism: Mus musculus
Source: CORUM 5.0

Subunits:
Agap1
Ap3b1
Ap3m1
Ap3m2
Ap3s2

Complex: Agap1-Ap3b1-Ap3m1-Ap3m2-Ap3s2 complex